Pathway figure: Peg3 downstream genes involved in major metabolic pathways
Paper: PEG3 controls lipogenesis through ACLY. Subash Ghimire, et al. PLoS One. 2021;16(5):e0252354. PMC8162686, F2
Candidate Homo sapiens genes, from OCR of the figure and alias matching: BPGM, ACLY, IDH1, IDH3B, SUCLA2, FASN, HMGCR

Caption: The schematic figure shows the combination of several metabolic pathways from glycolysis to lipogenesis (fatty acid synthesis and mevalonate pathway). Glucose-derived citrate is converted to acetyl-CoA by ATP-citrate lyase (ACLY), which is used as a precursor in fatty acid and the mevalonate synthesis pathways. This current study identified 1073 genes as the downstream genes of Peg3 from genome-wide scanning of ChIP-seq peaks. More than 30 pathways were examined to test if there were any overlapping genes between these pathways and the genes identified from ChIP-seq analysis using the Kegg pathway database (https://www.kegg.jp/kegg/). Initial analysis identified several key genes critical for lipogenesis, including Acly, Idh1, Fasn, and Hmgcr.
